Ornithine Transcarbamylase Deficiency (OTC Deficiency) (SMP0000205, PW000186)

Organism: Homo sapiens
Category: Metabolite Pathway / Disease

Description:
Ornithine transcarbamylase deficiency (OTC deficiency), is a rare inborn error of metabolism (IEM) and X-linked disorder of the urea cycle caused by a deficiency of ornithine transcarbamylase. Ornithine transcarbamylase is responsible for processing nitrogen produced by the urea cycle. This disorder is characterized by a large accumulation of ammonia in the bloodstream. Symptoms of the disorder include lethargy, seizures, or coma. Treatment with hemodialysis is very effective in patients with high ammonia blood levels. It is estimated that ornithine transcarbamylase deficiency affects 1 in 14,000 to 1 in 77,000 individuals. These estimates are very different because adults with the late-onset form of ornithine transcarbamylase deficiency are less likely to come to medical attention.

Proteins:
Aspartate aminotransferase, mitochondrial (GOT2, P00505); Arginase-1 (ARG1, P05089); Carbamoyl-phosphate synthase [ammonia], mitochondrial (CPS1, P31327); Neutral amino acid transporter B(0) (SLC1A5, Q15758); Argininosuccinate lyase (ASL, P04424); Alanine aminotransferase 1 (GPT, P24298); Argininosuccinate synthase (ASS1, P00966); Glutaminase liver isoform, mitochondrial (GLS2, Q9UI32); Mitochondrial ornithine transporter 1 (SLC25A15, Q9Y619); Ornithine carbamoyltransferase, mitochondrial (OTC, P00480); Glutamate dehydrogenase 1, mitochondrial (GLUD1, P00367); Neutral amino acid transporter A (SLC1A4, P43007); Calcium-binding mitochondrial carrier protein Aralar1 (SLC25A12, O75746)

Metabolites:
Adenosine diphosphate; Adenosine monophosphate; Adenosine triphosphate; Ammonia; Argininosuccinic acid; Carbamoyl phosphate; Carbon dioxide; Citrulline; Fumaric acid; L-Alanine; L-Arginine; L-Aspartic acid; L-Glutamic acid; L-Glutamine; NAD; NADH; Ornithine; Oxalacetic acid; Oxoglutaric acid; Phosphate; Phosphoric acid; Pyrophosphate; Pyruvic acid; Urea; Water

Reactions:
1. Transport: L-Glutamine [Extracellular Space] => L-Glutamine [Cytoplasm]; transporter: Neutral amino acid transporter B(0) (SLC1A5)
2. L-Glutamine + Water => L-Glutamic acid + Ammonia; catalyst: Glutaminase liver isoform, mitochondrial (GLS2); EC 3.5.1.2; in Mitochondrion
3. Transport: L-Aspartic acid [Mitochondrial Matrix] + L-Glutamic acid [Mitochondrial Intermembrane Space] => L-Aspartic acid [Mitochondrial Intermembrane Space] + L-Glutamic acid [Mitochondrial Matrix]; transporter: Calcium-binding mitochondrial carrier protein Aralar1 (SLC25A12)
4. Water + L-Glutamic acid + NAD => Ammonia + Oxoglutaric acid + NADH; catalyst: Glutamate dehydrogenase 1, mitochondrial (GLUD1); EC 1.4.1.3; in Mitochondrial Matrix
5. L-Alanine + Oxoglutaric acid <=> Pyruvic acid + L-Glutamic acid; catalyst: Alanine aminotransferase 1 (GPT); EC 2.6.1.2; in Mitochondrial Matrix
6. L-Aspartic acid + Oxoglutaric acid <=> Oxalacetic acid + L-Glutamic acid; catalyst: Aspartate aminotransferase, mitochondrial (GOT2); in Mitochondrial Matrix
7. Transport: L-Alanine [Extracellular Space] => L-Alanine [Cytoplasm]; transporter: Neutral amino acid transporter A (SLC1A4)
8. Water + Carbon dioxide + Ammonia + 2 Adenosine triphosphate => Phosphoric acid + Carbamoyl phosphate + 2 Adenosine diphosphate; catalyst: Carbamoyl-phosphate synthase [ammonia], mitochondrial (CPS1); EC 6.3.4.16; in Mitochondrial Matrix
9. Carbamoyl phosphate + Ornithine => Citrulline + Phosphate; catalyst: Ornithine carbamoyltransferase, mitochondrial (OTC); EC 2.1.3.3; in Mitochondrial Matrix
10. L-Aspartic acid + Citrulline + Adenosine triphosphate => Adenosine monophosphate + Argininosuccinic acid + Pyrophosphate; catalyst: Argininosuccinate synthase (ASS1); EC 6.3.4.5; in Cytoplasm
11. 2 Argininosuccinic acid => Fumaric acid + L-Arginine; catalyst: Argininosuccinate lyase (ASL); EC 4.3.2.1; in Cytoplasm
12. L-Arginine + Water => Ornithine + Urea; catalyst: Arginase-1 (ARG1); EC 3.5.3.1; in Cytoplasm
13. Transport: 0 Citrulline [Mitochondrial Matrix] + Ornithine [Cytoplasm] => 0 Citrulline [Cytoplasm] + Ornithine [Mitochondrial Matrix]; transporter: Mitochondrial ornithine transporter 1 (SLC25A15)

Linked pathways:
Glutamate Metabolism (SMP0000072) via L-Glutamine, Oxoglutaric acid, L-Glutamic acid; D-Arginine and D-Ornithine Metabolism (SMP0000036) via L-Arginine, Ornithine; Histidine Metabolism (SMP0000044) via L-Glutamic acid; Pyrimidine Metabolism (SMP0000046) via L-Glutamine; Alanine Metabolism (SMP0000055) via L-Alanine, Oxoglutaric acid, L-Glutamic acid; Purine Metabolism (SMP0000050) via Ammonia; Citric Acid Cycle (SMP0000057) via Fumaric acid; Aspartate Metabolism (SMP0000067) via L-Aspartic acid; Ammonia Recycling (SMP0000009) via L-Glutamine, Ammonia, L-Glutamic acid; Malate-Aspartate Shuttle (SMP0000129) via Oxoglutaric acid; Gluconeogenesis (SMP0000128) via Oxoglutaric acid; Glucose-Alanine Cycle (SMP0000127) via Oxoglutaric acid, Ammonia, Oxalacetic acid, L-Alanine, L-Glutamic acid; Arginine and Proline Metabolism (SMP0000020) via L-Arginine; Selenoamino Acid Metabolism (SMP0000029) via L-Alanine; Porphyrin Metabolism (SMP0000024) via L-Glutamic acid

References:
PMID 11148526, PMID 7351973, PMID 2246687, PMID 3826955, PMID 6734670, PMID 8786061, PMID 24006547, PMID 8702519, PMID 10051606, PMID 10196349, PMID 7896285, PMID 26041762, PMID 8101838, PMID 9119391, PMID 1931970, PMID 15489334, PMID 106205